Butanoate metabolism in Pseudomonas aeruginosa UCBPP-PA14
Subsystem of Pseudomonas aeruginosa PA14 (BioModels MODEL2205090001), a genome-scale metabolic model of Pseudomonas aeruginosa UCBPP-PA14. It holds 14 reactions and 32 genes.
The model assigns no subsystems; reactions are grouped by the KEGG pathway of their KEGG reaction, so a group may be only a fragment of its pathway.

1. Acetyl-CoA C-acetyltransferase, EC 2.3.1.9, 2.3.1.16
   2 Acetyl-CoA <=> Acetoacetyl-CoA + CoA  (cytosol)
   Genes: PA14_63250 or PA14_19430 or PA14_38630 or PA14_26010 or PA14_42090 or PA14_17880 or PA14_31530
   Rhea 21036, 21037; KEGG R00238; MetaNetX MNXR95194

2. Acetolactate synthase, EC 2.2.1.6
   H+ + 2 Pyruvate => (S)-2-Acetolactate + CO2  (cytosol)
   Genes: PA14_09820 or PA14_38200 or (PA14_62150 and PA14_62160)
   Rhea 25249, 25250; KEGG R00226; MetaNetX MNXR95271

3. 3-hydroxyacyl-CoA dehydratase (3-hydroxybutanoyl-CoA), EC 4.2.1.55, 4.2.1.150, 4.2.1.17, 1.1.1.35, 5.1.2.3, 5.3.3.8
   (S)-3-Hydroxybutanoyl-CoA <=> Crotonoyl-CoA + H2O  (cytosol)
   Genes: PA14_25080 or PA14_68530 or PA14_54640 or PA14_42080 or PA14_41950 or PA14_56250
   Rhea 26558, 26559; KEGG R03026; MetaNetX MNXR97883

4. Acyl-CoA dehydrogenase (butanoyl-CoA), EC 1.3.99.3, 1.3.3.6, 1.3.8.1, 1.3.8.7, 1.3.99.-
   Butanoyl-CoA + FAD <=> Crotonoyl-CoA + FADH2  (cytosol)
   Genes: PA14_27730 or PA14_31540 or PA14_66350
   Rhea 24004, 24005; KEGG R01175; MetaNetX MNXR95302

5. (R)-3-Hydroxybutanoate:NAD+ oxidoreductase, EC 1.1.1.30
   NAD+ + (R)-3-Hydroxybutanoate <=> NADH + H+ + Acetoacetate  (cytosol)
   Genes: PA14_38590

6. 3-oxoacid CoA-transferase (Succinyl-CoA: acetoacetate), EC 2.8.3.5
   Acetoacetate + Succinyl-CoA => Acetoacetyl-CoA + Succinate  (cytosol)
   Genes: PA14_38660 and PA14_38640
   Rhea 25480, 25481; KEGG R00410; MetaNetX MNXR102148

7. Alcohol dehydrogenase (butanol), EC 1.1.1.-
   Butanol + NAD+ <=> Butanal + H+ + NADH  (cytosol)
   Genes: PA14_38750
   Rhea 33199, 33200; KEGG R03544; MetaNetX MNXR95728

8. 3-hydroxyacyl-CoA dehydrogenase (acetoacetyl-CoA), EC 1.1.1.35, 4.2.1.17, 5.1.2.3, 5.3.3.8
   (S)-3-Hydroxybutanoyl-CoA + NAD+ => Acetoacetyl-CoA + H+ + NADH  (cytosol)
   Genes: PA14_25080 or PA14_68530 or PA14_42080
   Rhea 30799, 30800; KEGG R01975; MetaNetX MNXR100541

9. poly(3-hydroxyalkanoic acid) synthase, EC 2.3.1.-
   2 (S)-3-Hydroxydecanoyl-CoA <=> beta-hydroxydecanoyl-beta-hydroxydecanoyl-S-CoA + CoA  (cytosol)
   Genes: PA14_66820 or PA14_66840

10. 4-aminobutyrate transaminase, EC 2.6.1.19, 2.6.1.22
   4-Aminobutanoate + 2-Oxoglutarate => L-Glutamate + Succinic semialdehyde  (cytosol)
   Genes: PA14_03450
   Rhea 23352, 23353; KEGG R01648; MetaNetX MNXR95186

11. Glutamate Decarboxylase, EC 4.1.1.15, 4.1.1.19
   L-Glutamate + H+ => 4-Aminobutanoate + CO2  (cytosol)
   Genes: PA14_63990
   Rhea 17785, 17786; KEGG R00261; MetaNetX MNXR95942

12. Succinate-semialdehyde dehydrogenase (NADP), EC 1.2.1.79, 1.2.1.16, 1.2.1.20
   H2O + NADP+ + Succinic semialdehyde => 2 H+ + NADPH + Succinate  (cytosol)
   Genes: PA14_03430
   Rhea 13213, 13214; KEGG R00714; MetaNetX MNXR104541

13. Acetolactate synthase, EC 2.2.1.6, 1.2.4.1
   4 H+ + Pyruvate + Thiamine diphosphate => CO2 + Hydroxy ethyl Thiamin diphosphate  (cytosol)
   Genes: (PA14_19910 and PA14_19900) or PA14_66290
   Rhea 25249, 25250; KEGG R00226; MetaNetX MNXR95271, MNXR95272

14. 2-alpha-Hydroxyethylthiamine diphosphate lipoamide, EC 2.2.1.6, 1.2.4.1
   Hydroxy ethyl Thiamin diphosphate + Lipoamide => S-Acetyldihydrolipoamide + Thiamine diphosphate + 3 H+  (cytosol)
   Genes: (PA14_19910 and PA14_19900) or PA14_66290
   Rhea 25249, 25250; KEGG R00226; MetaNetX MNXR95271